Bisoprolol
Homo sapiens, Comparative Toxicogenomics Database, MeSH D017298

Bisoprolol results in decreased expression of protein:
- CCL2, IL1B, IL6, TNF (PMID 19840533)

Bisoprolol binds to protein:
- ADRB1 (PMID 10372227)

Bisoprolol results in decreased activity of protein:
- ADRB1 (PMID 1389726)

Bisoprolol results in increased expression of protein:
- IL10 (PMID 19840533)

Interactions in context:
- ABCB1 protein results in increased transport of Bisoprolol (PMID 16671962)
- Bisoprolol inhibits the reaction [ABCB1 protein results in increased transport of Digoxin] (PMID 16671962)
- valspodar inhibits the reaction [ABCB1 protein results in increased transport of Bisoprolol] (PMID 16671962)
- Bisoprolol binds to and results in decreased activity of ADRB1 protein (PMID 11562432, 14730417, 17200720)
- [Bisoprolol binds to and results in decreased activity of ADRB1 protein] which results in decreased abundance of Cyclic AMP (PMID 14730417)
- Bisoprolol inhibits the reaction [CGP 12177 binds to ADRB1 protein] (PMID 12535855)
- Bisoprolol inhibits the reaction [[CGP 12177 binds to ADRB1 protein] which results in increased abundance of Cyclic AMP] (PMID 15060759)
- Bisoprolol inhibits the reaction [cyanopindolol binds to ADRB1 protein] (PMID 12535855, 14730417)
- [Bisoprolol binds to ADRB2 protein] which results in decreased abundance of Cyclic AMP (PMID 17925438)
- Bisoprolol binds to and results in decreased activity of ADRB2 protein (PMID 14730417)
- [Bisoprolol binds to and results in decreased activity of ADRB2 protein] which results in decreased abundance of Cyclic AMP (PMID 14730417)
- Bisoprolol inhibits the reaction [cyanopindolol binds to ADRB2 protein] (PMID 14730417)
- Bisoprolol inhibits the reaction [cyanopindolol binds to ADRB3 protein] (PMID 14730417)
- Bisoprolol inhibits the reaction [Terbutaline results in increased expression of INS protein] (PMID 12795776)
- Bisoprolol inhibits the reaction [SLC22A1 protein results in increased uptake of 1-Methyl-4-phenylpyridinium] (PMID 21641380)
- Bisoprolol inhibits the reaction [SLC22A2 protein results in increased uptake of Metformin] (PMID 19740083)

Effects on cell and tissue processes:
- Bisoprolol affects the reaction [Terbutaline results in increased regulation of blood pressure], in Cardiovascular System (PMID 12795776)
- Bisoprolol inhibits the reaction [Deoxyepinephrine results in increased regulation of blood pressure], in Blood Vessels (PMID 8532072)
- Bisoprolol inhibits the reaction [Dopamine results in increased regulation of blood pressure], in Blood Vessels (PMID 8532072)
- Bisoprolol promotes the reaction [Carteolol affects regulation of blood pressure], in Cardiovascular System (PMID 15526107)
- Bisoprolol results in decreased regulation of blood pressure, in Cardiovascular System (PMID 19840533)
- Bisoprolol inhibits the reaction [Deoxyepinephrine results in increased regulation of heart rate], in Heart (PMID 8532072)
- Bisoprolol inhibits the reaction [Dopamine results in increased regulation of heart rate], in Heart (PMID 8532072)
- Bisoprolol inhibits the reaction [Terbutaline results in increased regulation of heart rate], in Heart (PMID 12795776)
- Bisoprolol promotes the reaction [Albuterol results in increased regulation of heart rate], in Cardiovascular System (PMID 8098220)
- Bisoprolol results in decreased regulation of heart rate, in Cardiovascular System (PMID 1678965, 2439788, 7798508)
- Bisoprolol results in increased [Carteolol results in increased regulation of heart rate], in Cardiovascular System (PMID 15526107)
